MNXR197922: 4,4-dimethyl-5alpha-cholest-7-en-3beta-ol,NADH:oxygen oxidoreductase (hydroxylating)

Reaction: NADH (MNXM10) + H(+) (MNXM1) + 4,4-dimethyl-5alpha-cholest-7-en-3beta-ol (MNXM728180) + O2 (MNXM735438) = 4alpha-hydroxymethyl-4beta-methyl-5alpha-cholest-7-en-3beta-ol (MNXM1370954) + NAD(+) (MNXM8) + H2O (WATER)
Mass and charge balanced.
Compounds:
- NADH (MNXM10; chebi:57945), C21H27N7O14P2, charge -2, SMILES NC(=O)C1=CN([C@@H]2O[C@H](COP(=O)([O-])OP(=O)([O-])OC[C@H]3O[C@@H](N4C=NC5=C4N=CN=C5N)[C@H](O)[C@@H]3O)[C@@H](O)[C@H]2O)C=CC1
- H(+) (MNXM1; mnx:PROTON), H, charge 1, SMILES [H+]
- 4,4-dimethyl-5alpha-cholest-7-en-3beta-ol (MNXM728180; chebi:16455), C29H50O, charge 0, SMILES CC(C)CCC[C@@H](C)[C@H]1CC[C@H]2C3=CC[C@H]4C(C)(C)[C@@H](O)CC[C@]4(C)[C@H]3CC[C@]12C
- O2 (MNXM735438; chebi:15379), O2, charge 0, SMILES O=O
- 4alpha-hydroxymethyl-4beta-methyl-5alpha-cholest-7-en-3beta-ol (MNXM1370954; chebi:146140), C29H50O2, charge 0, SMILES CC(C)CCC[C@@H](C)[C@H]1CC[C@H]2C3=CC[C@H]4[C@](C)(CO)[C@@H](O)CC[C@]4(C)[C@H]3CC[C@]12C
- NAD(+) (MNXM8; chebi:57540), C21H26N7O14P2, charge -1, SMILES NC(=O)C1=CC=C[N+]([C@@H]2O[C@H](COP(=O)([O-])OP(=O)([O-])OC[C@H]3O[C@@H](N4C=NC5=C4N=CN=C5N)[C@H](O)[C@@H]3O)[C@@H](O)[C@H]2O)=C1
- H2O (WATER; mnx:WATER), H2O, charge 0, SMILES [H]O[H]
EC numbers: 1.14.13.72 (Transferred entry: 1.14.18.9)

The same reaction in each source database:
- ModelSEED rxn03104 (4,4-dimethyl-5alpha-cholest-7-en-3beta-ol,NADH:oxygen oxidoreductase (hydroxylating); (hydroxylating); 4,4-Dimethyl-5alpha-cholest-7-en-3beta-ol,hydrogen-donor:oxygen; 4,4-dimethyl-5alpha-cholest-7-en-3beta-ol,NAD(P)H:oxygen oxidoreductase (hydroxylating); 4,4-dimethyl-5alpha-cholest-7-en-3beta-ol,NADH:oxygen oxidoreductase; 4,4-dimethyl-5alpha-cholest-7-en-3beta-ol,hydrogen-donor:oxygen oxidoreductase (hydroxylating); 4-methylsterol oxidase; R04501; methylsterol hydroxylase; methylsterol monooxygenase): NADH + O2 + H+ + 4,4-Dimethyl-5alpha-cholest-7-en-3beta-ol = H2O + NAD + 4beta-Hydroxymethyl-4alpha-methyl-5alpha-cholest-7-en-3beta-ol
- ModelSEED rxn37882 (4-methylsterol oxidase; (hydroxylating); 1.14.13.72-RXN.r.maizeexp.NAD_NADH; 4,4-Dimethyl-5alpha-cholest-7-en-3beta-ol,hydrogen-donor:oxygen; 4,4-dimethyl-5alpha-cholest-7-en-3beta-ol,NAD(P)H:oxygen oxidoreductase (hydroxylating); 4,4-dimethyl-5alpha-cholest-7-en-3beta-ol,NADH:oxygen oxidoreductase; 4,4-dimethyl-5alpha-cholest-7-en-3beta-ol,NADH:oxygen oxidoreductase (hydroxylating); 4,4-dimethyl-5alpha-cholest-7-en-3beta-ol,hydrogen-donor:oxygen oxidoreductase (hydroxylating); methylsterol hydroxylase; methylsterol monooxygenase): NADH + O2 + H+ + 4,4-Dimethyl-5alpha-cholest-7-en-3beta-ol = H2O + NAD + 4beta-Hydroxymethyl-4alpha-methyl-5alpha-cholest-7-en-3beta-ol
